# Erlotinib Action Pathway (New) (SMP0123148)

Organism: Homo sapiens
Category: Drug Action

## Summary
Erlotinib is a drug that is used to treat several types of cancers and prevent the spread of tumors. It reversibly binds to the intracellular tyrosine kinase ATP binding region of the epidermal growth factor receptor and acts as an inhibitor to prevent ATP from binding to the receptor at its site. This binding prevents 2 downstream signaling pathways which inhibits further cancer cell differentiation and can lead to apoptosis of cells as well. This drug is indicated to treat metastatic non-small cell lung cancer (NSCLC) with tumors showing epidermal growth factor receptor (EGFR) exon 19 deletions or exon 21 (L858R) substitution mutations. This drug is administered as an oral tablet.

## Proteins
Epidermal growth factor receptor (EGFR, P00533); Phosphatidylinositol 3-kinase regulatory subunit alpha (PIK3R1, P27986); Phosphatidylinositol 3-kinase regulatory subunit beta (PIK3R2, O00459); Phosphatidylinositol 3-kinase regulatory subunit gamma (PIK3R3, Q92569); Phosphatidylinositol 3,4,5-trisphosphate 5-phosphatase 1 (INPP5D, Q92835); RAC-alpha serine/threonine-protein kinase (AKT1, P31749); RAC-beta serine/threonine-protein kinase (AKT2, P31751); RAC-gamma serine/threonine-protein kinase (AKT3, Q9Y243); Son of sevenless homolog 1 (SOS1, Q07889); GTPase KRas (KRAS, P01116); Mitogen-activated protein kinase kinase kinase 2 (MAP3K2, Q9Y2U5); Mitogen-activated protein kinase 1 (MAPK1, P28482); Pro-epidermal growth factor (EGF, P01133); Serine/threonine-protein kinase mTOR (MTOR, P42345); Growth factor receptor-bound protein 2 (GRB2, P62993); SHC-transforming protein 1 (SHC1, P29353); Serine/threonine-protein kinase B-raf (BRAF, P15056); RAF proto-oncogene serine/threonine-protein kinase (RAF1, P04049)

## Compounds and other labels in the diagram
Erlotinib; Inhibition; Magnesium; Proliferation

## References
PMID 18839173, PMID 12840799, PMID 12840797, PMID 19754423, PMID 12517254, PMID 12814826, PMID 12820772, PMID 19733976, PMID 29126136, PMID 9103388, PMID 11161793, PMID 3138233, PMID 1849461, PMID 8628286, PMID 14702039, PMID 23745724